EC 1.14.14.86: ent-kaurene monooxygenase (BRENDA) (part 1 of 2)
Synonyms: AtKO, CYP701, CYP701A, CYP701A26, CYP701A3, CYP701A50, CYP701A51, CYP701A6, CYP701B1, EC 1.14.13.78, EKO, ent-kaurene oxidase, ent-kaurene oxidase 2, ent-kaurene oxidase-like protein, kaurene oxidase, KO, KO1, KO2, KOS1, KOS2, KOS3, KOS4, More, MtKO, OsKO, OsKO2, P450-4, PsKO1, SmKO, TwKO
KEGG pathways: Biosynthesis of secondary metabolites; Diterpenoid biosynthesis

Sherwin, P.F.; Coates, R.M. Stereospecificity of the oxidation of ent-kauren-19-ol to ent-kaurenal by a microsomal enzyme preparation from Marah macrocarpus (1982), J. Chem. Soc., 1982, 1013-1014.
Organisms: Marah macrocarpa
Protein: wild cucumber
Substrates and products: ent-kaur-16-ene-19-ol + [reduced NADPH-hemoprotein reductase] + O2 -> ent-kaur-16-en-19-al + [oxidized NADPH-hemoprotein reductase] + 2 H2O
Source tissue: seed

Ashman, P.J.; Mackenzie, A.; Bramley, P.M. Characterization of ent-kaurene oxidase activity from Gibberella fujikuroi (1990), Biochim. Biophys. Acta, 1036, 151-157.
Organisms: Cucurbita maxima, Fusarium fujikuroi, Fusarium fujikuroi SG78, Malus sp.
Substrates and products: ent-kaur-16-ene + [reduced NADPH-hemoprotein reductase] + O2 -> ent-kaur-16-en-19-ol + [oxidized NADPH-hemoprotein reductase] + H2O [Cucurbita maxima, Malus sp., Fusarium fujikuroi, Fusarium fujikuroi SG78]; ent-kaur-16-ene-19-al + [reduced NADPH-hemoprotein reductase] + O2 -> ent-kaur-16-en-19-oate + [oxidized NADPH-hemoprotein reductase] + H2O [Cucurbita maxima, Malus sp., Fusarium fujikuroi, Fusarium fujikuroi SG78]; ent-kaur-16-ene-19-ol + [reduced NADPH-hemoprotein reductase] + O2 -> ent-kaur-16-en-19-al + [oxidized NADPH-hemoprotein reductase] + 2 H2O [Cucurbita maxima, Malus sp., Fusarium fujikuroi, Fusarium fujikuroi SG78]
Cofactors: FAD (stimulates activity) [Fusarium fujikuroi]
Inhibitors (-): (2R,3R)-paclobutrazol (0.0045 mM, 50% inhibition) [Fusarium fujikuroi]; (2R,3R)-paclobutrazol [Malus sp.]; (2S,3S)-paclobutrazol (0.00025 mM, 50% inhibition) [Fusarium fujikuroi]; (2S,3S)-paclobutrazol [Malus sp.]; CO (90% inhibition) [Fusarium fujikuroi]; paclobutrazol racemate [Cucurbita maxima]
Ki: 0.00002 mM for (2S,3S)-paclobutrazol [Malus sp.]; 0.00002 mM for paclobutrazol racemate [Cucurbita maxima]; 0.00006 mM for (2R,3R)-paclobutrazol [Malus sp.]; 0.00007 mM for (2S,3S)-paclobutrazol [Fusarium fujikuroi]; 0.0015 mM for (2R,3R)-paclobutrazol [Fusarium fujikuroi]
KM: 0.0063 mM for ent-kaur-16-ene [Fusarium fujikuroi]
Specific activity: 2.19 Bq kaurenoids/min/mg, activity in cell extracts [Fusarium fujikuroi]
Localisation: microsome [Cucurbita maxima]; microsome (most likely membrane-associated) [Fusarium fujikuroi]
Source tissue: embryo [Malus sp.]; endosperm [Cucurbita maxima]
Stability: 20% glycerol reduces the degradation to P-420 [Fusarium fujikuroi]

Archer, C.; Ashman, P.J.; Hedden, P.; Bowyer, J.R.; Bramley, P.M. Purification of ent-kaurene oxidase from Gibberella fujikuroi and Cucurbita maxima (1992), Biochem. Soc. Trans., 20, 218S.
Organisms: Cucurbita maxima, Fusarium fujikuroi
Substrates and products: ent-kaur-16-ene + [reduced NADPH-hemoprotein reductase] + O2 -> ent-kaur-16-en-19-ol + [oxidized NADPH-hemoprotein reductase] + H2O [Cucurbita maxima, Fusarium fujikuroi]; ent-kaur-16-ene-19-al + [reduced NADPH-hemoprotein reductase] + O2 -> ent-kaur-16-en-19-oate + [oxidized NADPH-hemoprotein reductase] + H2O [Cucurbita maxima, Fusarium fujikuroi]; ent-kaur-16-ene-19-ol + [reduced NADPH-hemoprotein reductase] + O2 -> ent-kaur-16-en-19-al + [oxidized NADPH-hemoprotein reductase] + 2 H2O [Cucurbita maxima, Fusarium fujikuroi]
Localisation: microsome [Cucurbita maxima, Fusarium fujikuroi]
Molecular weight: 50000-55000 Da (gel filtration) [Fusarium fujikuroi]
Purification: 25% polyethylene 8000, anion exchange, gel filtration [Fusarium fujikuroi]

Helliwell, C.A.; Poole, A.; Peacock, W.J.; Dennis, E.S. Arabidopsis ent-kaurene oxidase catalyzes three steps of gibberellin biosynthesis (1999), Plant Physiol., 119, 507-510.
Organisms: Arabidopsis thaliana
Substrates and products: ent-kaur-16-ene + [reduced NADPH-hemoprotein reductase] + O2 -> ent-kaur-16-en-19-ol + [oxidized NADPH-hemoprotein reductase] + H2O; ent-kaur-16-ene-19-al + [reduced NADPH-hemoprotein reductase] + O2 -> ent-kaur-16-en-19-oate + [oxidized NADPH-hemoprotein reductase] + H2O; ent-kaur-16-ene-19-ol + [reduced NADPH-hemoprotein reductase] + O2 -> ent-kaur-16-en-19-al + [oxidized NADPH-hemoprotein reductase] + 2 H2O
Cloning: expression of cDNA in Saccharomyces cerevisiae

Helliwell, C.A.; Sullivan, J.A.; Mould, R.M.; Gray, J.C.; Peacock, W.J.; Dennis, E.S. A plastid envelope location of Arabidopsis ent-kaurene oxidase links the plastid and endoplasmic reticulum steps of the gibberellin biosynthesis pathway (2001), Plant J., 28, 201-208.
Organisms: Arabidopsis thaliana
Protein: KO (Q93ZB2)
Substrates and products: ent-kaur-16-ene + [reduced NADPH-hemoprotein reductase] + O2 -> ent-kaur-16-en-19-ol + [oxidized NADPH-hemoprotein reductase] + H2O; ent-kaur-16-ene-19-al + [reduced NADPH-hemoprotein reductase] + O2 -> ent-kaur-16-en-19-oate + [oxidized NADPH-hemoprotein reductase] + H2O; ent-kaur-16-ene-19-ol + [reduced NADPH-hemoprotein reductase] + O2 -> ent-kaur-16-en-19-al + [oxidized NADPH-hemoprotein reductase] + 2 H2O
Localisation: chloroplast (enzyme is targeted to the outer chloroplast envelope)

Tudzynski, B.; Hedden, P.; Carrera, E.; Gaskin, P. The P450-4 gene of Gibberella fujikuroi encodes ent-kaurene oxidase in the gibberellin biosynthesis pathway (2001), Appl. Environ. Microbiol., 67, 3514-3522.
Organisms: Fusarium fujikuroi
Protein: CYP503A1 (O94142)
Natural substrates and products: ent-kaur-16-ene + [reduced NADPH-hemoprotein reductase] + O2 -> ent-kaur-16-en-19-ol + [oxidized NADPH-hemoprotein reductase] + H2O (involved in gibberilin biosynthesis pathway); ent-kaur-16-ene-19-al + [reduced NADPH-hemoprotein reductase] + O2 -> ent-kaur-16-en-19-oate + [oxidized NADPH-hemoprotein reductase] + H2O (involved in gibberilin biosynthesis pathway); ent-kaur-16-ene-19-ol + [reduced NADPH-hemoprotein reductase] + O2 -> ent-kaur-16-en-19-al + [oxidized NADPH-hemoprotein reductase] + 2 H2O (involved in gibberilin biosynthesis pathway)
Substrates and products: ent-kaur-16-ene + [reduced NADPH-hemoprotein reductase] + O2 -> ent-kaur-16-en-19-ol + [oxidized NADPH-hemoprotein reductase] + H2O; ent-kaur-16-ene-19-al + [reduced NADPH-hemoprotein reductase] + O2 -> ent-kaur-16-en-19-oate + [oxidized NADPH-hemoprotein reductase] + H2O; ent-kaur-16-ene-19-ol + [reduced NADPH-hemoprotein reductase] + O2 -> ent-kaur-16-en-19-al + [oxidized NADPH-hemoprotein reductase] + 2 H2O
Source tissue: mycelium (transcript detection)
Cloning: cloning of cDNA

Swain, S.M.; Singh, D.P.; Helliwell, C.A.; Poole, A.T. Plants with increased expression of ent-kaurene oxidase are resistant to chemical inhibitors of this gibberellin biosynthesis enzyme (2005), Plant Cell Physiol., 46, 284-291.
Organisms: Arabidopsis thaliana
Natural substrates and products: ent-kaur-16-ene + [reduced NADPH-hemoprotein reductase] + O2 -> ent-kaur-16-en-19-ol + [oxidized NADPH-hemoprotein reductase] + H2O (part of gibberelin biosynthetic pathway, decreased KO levels increase the sensitivity to KO inhibitors); ent-kaur-16-ene-19-al + [reduced NADPH-hemoprotein reductase] + O2 -> ent-kaur-16-en-19-oic acid + [oxidized NADPH-hemoprotein reductase] + H2O; ent-kaur-16-ene-19-ol + [reduced NADPH-hemoprotein reductase] + O2 -> ent-kaur-16-en-19-al + [oxidized NADPH-hemoprotein reductase] + 2 H2O
Substrates and products: ent-kaur-16-ene + [reduced NADPH-hemoprotein reductase] + O2 -> ent-kaur-16-en-19-ol + [oxidized NADPH-hemoprotein reductase] + H2O
Inhibitors (-): paclobutrazol; uniconazole
Cloning: overexpression in Arabidopsis thaliana
Names used: KO

Davidson, S.E.; Smith, J.J.; Helliwell, C.A.; Poole, A.T.; Reid, J.B. The pea gene LH encodes ent-kaurene oxidase (2004), Plant Physiol., 134, 1123-1134.
Organisms: Pisum sativum
Protein: LH (Q6XAF4)
Natural substrates and products: ent-kaur-16-ene + [reduced NADPH-hemoprotein reductase] + O2 -> ent-kaur-16-en-19-ol + [oxidized NADPH-hemoprotein reductase] + H2O
Source tissue: apical bud; leaf; pod; root; seed; stem
Cloning: expression in Saccharomyces cerevisiae
Names used: PsKO1

Sakamoto, T.; Miura, K.; Itoh, H.; Tatsumi, T.; Ueguchi-Tanaka, M.; Ishiyama, K.; Kobayashi, M.; Agrawal, G.K.; Takeda, S.; Abe, K.; Miyao, A.; Hirochika, H.; Kitano, H.; Ashikari, M.; Matsuoka, M. An overview of gibberellin metabolism enzyme genes and their related mutants in rice (2004), Plant Physiol., 134, 1642-1653.
Organisms: Oryza sativa
Natural substrates and products: ent-kaur-16-ene + [reduced NADPH-hemoprotein reductase] + O2 -> ent-kaur-16-en-19-ol + [oxidized NADPH-hemoprotein reductase] + H2O; ent-kaur-16-ene-19-al + [reduced NADPH-hemoprotein reductase] + O2 -> ent-kaur-16-en-19-oic acid + [oxidized NADPH-hemoprotein reductase] + H2O; ent-kaur-16-ene-19-ol + [reduced NADPH-hemoprotein reductase] + O2 -> ent-kaur-16-en-19-al + [oxidized NADPH-hemoprotein reductase] + 2 H2O
Localisation: membrane (membrane associated)
Source tissue: leaf (sheat); panicle; root; stem
Names used: OsKO

Malonek, S.; Rojas, M.C.; Hedden, P.; Gaskin, P.; Hopkins, P.; Tudzynski, B. Functional characterization of two cytochrome P450 monooxygenase genes, P450-1 and P450-4, of the gibberellic acid gene cluster in Fusarium proliferatum (Gibberella fujikuroi MP-D) (2005), Appl. Environ. Microbiol., 71, 1462-1472.
Organisms: Fusarium proliferatum
Protein: CYP503A1 (Q701P2) (i.e. Gibberella fujikuroi or G. intermedia, MP-C or MP-D, strains IMI58289 and D02945, gene P450-4)
Substrates and products: (-)-kaurene + 3 [reduced NADPH-hemoprotein reductase] + 3 O2 -> (-)-kaurenoic acid + 3 [oxidized NADPH-hemoprotein reductase] + 4 H2O (a three step oxidation)
Cloning: gene P450-4 from strain D02945, DNA and amino acid sequence determination and analysis, organization of the GA gene cluster, expression in Escherichia coli and in strain D02945, screening for ectopic integrations, P450-4 promoter studies using the GUS reporter system, expression analysis
Names used: P450-4

Humphrey, T.V.; Richman, A.S.; Menassa, R.; Brandle, J.E. Spatial organisation of four enzymes from Stevia rebaudiana that are involved in steviol glycoside synthesis (2006), Plant Mol. Biol., 61, 47-62.
Organisms: Stevia rebaudiana
Natural substrates and products: (-)-kaurene + 3 [reduced NADPH-hemoprotein reductase] + 3 O2 -> (-)-kaurenoic acid + 3 [oxidized NADPH-hemoprotein reductase] + 4 H2O (last step in gibberellic acid biosynthesis, before the branch point for steviol production, pathway overview); the enzyme is involved in sweet steviol glycoside synthesis, the diterpene steviol which is produced from a branch of the gibberellic acid biosynthetic pathway, spatial organization, overview
Substrates and products: (-)-kaurene + 3 [reduced NADPH-hemoprotein reductase] + 3 O2 -> (-)-kaurenoic acid + 3 [oxidized NADPH-hemoprotein reductase] + 4 H2O (a three step oxidation)
Localisation: endoplasmic reticulum; subcellular compartmentation, overview
Source tissue: leaf
Cloning: DNA and amino acid sequence determimnation and analysis, expression in Escherichia coli, Saccharomyces cerevisiae, and in transgenic Arabidopsis thaliana leaves as GFP-tagged protein via Agrobacterium tumefaciens transfection, expression of the GFP-tagged enzyme in onion bulb epidermis or tobacco seedling leaves using particle bombardment method
Names used: kaurene oxidase; the enzyme belongs to the the cytochrome P450 family

Zhu, S.; Gao, F.; Cao, X.; Chen, M.; Ye, G.; Wei, C.; Li, Y. The rice dwarf virus P2 protein interacts with ent-kaurene oxidases in vivo, leading to reduced biosynthesis of gibberellins and rice dwarf symptoms (2005), Plant Physiol., 139, 1935-1945.
Organisms: Oryza sativa, Oryza sativa Japonica Group
Protein: CYP701A6 (Q68YV8) (isozyme KOS3; ssp. japonica, isozymes KOS1-KOS4) [Oryza sativa]; CYP701A8 (Q6GZ42), CYP701A9 (Q68YV9), CYP701A19 (Q68YV7) (CYP701A8 (Q6GZ42): isozyme KOS1; isozymes KOS1-KOS4; CYP701A9 (Q68YV9): isozyme KOS2; isozymes KOS1-KOS4; CYP701A19 (Q68YV7): isozyme KOS4; isozymes KOS1-KOS4) [Oryza sativa Japonica Group]
Natural substrates and products: (-)-kaurene + 3 [reduced NADPH-hemoprotein reductase] + 3 O2 -> (-)-kaurenoic acid + 3 [oxidized NADPH-hemoprotein reductase] + 4 H2O (the enzyme plays a key role in the biosynthesis of plant growth hormones gibberellins) [Oryza sativa Japonica Group, Oryza sativa]; the rice dwarf virus P2 protein interacts with ent-kaurene oxidase isozymes in vivo, leading to reduced enzyme expression and biosynthesis of gibberellins and rice dwarf symptoms, mechanism, overview [Oryza sativa Japonica Group, Oryza sativa]
Substrates and products: (-)-kaurene + 3 [reduced NADPH-hemoprotein reductase] + 3 O2 -> (-)-kaurenoic acid + 3 [oxidized NADPH-hemoprotein reductase] + 4 H2O (a three step oxidation) [Oryza sativa Japonica Group, Oryza sativa]
Specific activity: gibberellic acid content in healthy and rice dwarf virus-infected plants [Oryza sativa Japonica Group, Oryza sativa]
Source tissue: leaf [Oryza sativa Japonica Group, Oryza sativa]
Cloning: DNA and amino acid sequence determination and analysis, sequence comparisons [Oryza sativa Japonica Group]; KOS2, DNA and amino acid sequence determination and analysis, sequence comparisons [Oryza sativa Japonica Group]; KOS3, DNA and amino acid sequence determination and analysis, sequence comparisons [Oryza sativa]; KOS4, DNA and amino acid sequence determination and analysis, sequence comparisons [Oryza sativa Japonica Group]
Application: biotechnology (P2 may provide a tool to investigate the regulation of GA metabolism for plant growth and development via affection of ent-kaurene oxidase) [Oryza sativa Japonica Group, Oryza sativa]
Names used: ent-kaurene oxidase-like protein [Oryza sativa Japonica Group, Oryza sativa]; KOS1 [Oryza sativa Japonica Group]; KOS2 [Oryza sativa Japonica Group]; KOS3 [Oryza sativa]; KOS4 [Oryza sativa Japonica Group]

Sawada, Y.; Katsumata, T.; Kitamura, J.; Kawaide, H.; Nakajima, M.; Asami, T.; Nakaminami, K.; Kurahashi, T.; Mitsuhashi, W.; Inoue, Y.; Toyomasu, T. Germination of photoblastic lettuce seeds is regulated via the control of endogenous physiologically active gibberellin content, rather than of gibberellin responsiveness (2008), J. Exp. Bot., 59, 3383-3393.
Organisms: Lactuca sativa
Protein: LsKO1 (B5MEX5), LsKO2 (B5MEX6) (LsKO1 (B5MEX5): ent-kaurene oxidase 1; cv. Grand Rapids, genes LsKO1 and LsKO2 encoding ent-kaurene oxidases 1 and 2; LsKO2 (B5MEX6): ent-kaurene oxidase 2; cv. Grand Rapids, genes LsKO1 and LsKO2 encoding ent-kaurene oxidases 1 and 2)
Natural substrates and products: the enzyme is involved in the biosynthetic pathway and metabolism of gibberellins. Gibberellin mediates the control of seed germination by phytochrome mainly via the control of the endogenous content of bioactive gibberellic acid, rather than the control of gibberellic acid responsiveness, gibberellin metabolism and signalling in lettuce seed, overview
Source tissue: seed; seedling
Cloning: gene LsKO1, DNA and amino acid sequence determination and analysis, quantitative PCR expression analysis, expression in Pichia pastoris; gene LsKO2, DNA and amino acid sequence determination and analysis, quantitative PCR expression analysis, expression in Pichia pastoris

Ko, K.W.; Lin, F.; Katsumata, T.; Sugai, Y.; Miyazaki, S.; Kawaide, H.; Okada, K.; Nojiri, H.; Yamane, H. Functional identification of a rice ent-kaurene oxidase, OsKO2, using the Pichia pastoris expression system (2008), Biosci. Biotechnol. Biochem., 72, 3285-3288.
Organisms: Oryza sativa
Natural substrates and products: ent-kaur-16-en-19-al + [reduced NADPH-hemoprotein reductase] + O2 -> ent-kaur-16-en-19-oate + [oxidized NADPH-hemoprotein reductase] + H2O (three step oxidation process via ent-kaurenol and ent-kaurenal, in co-operation with membrane-associated cytochrome P450 monooxygenase); ent-kaur-16-en-19-ol + [reduced NADPH-hemoprotein reductase] + O2 -> ent-kaur-16-en-19-al + [oxidized NADPH-hemoprotein reductase] + 2 H2O; ent-kaur-16-ene + [reduced NADPH-hemoprotein reductase] + O2 -> ent-kaur-16-en-19-ol + [oxidized NADPH-hemoprotein reductase] + H2O
Substrates and products: ent-kaur-16-en-19-ol + [reduced NADPH-hemoprotein reductase] + O2 -> ent-kaur-16-en-19-al + [oxidized NADPH-hemoprotein reductase] + 2 H2O (deuterium-labeled substrate, 5 mM NADPH, 1 mM EDTA, 20% glycerol, 1 mM DTT, 50 mM potassium phosphate buffer, pH 7.0, 21°C, 30% yield of end-product ent-kaurenoate with ent-kaurenol as substrate); ent-kaur-16-ene + [reduced NADPH-hemoprotein reductase] + O2 -> ent-kaur-16-en-19-ol + [oxidized NADPH-hemoprotein reductase] + H2O (deuterium-labeled substrate, 5 mM NADPH, 1 mM EDTA, 20% glycerol, 1 mM DTT, 50 mM potassium phosphate buffer, pH 7.0, 21°C, 6% yield of end-product ent-kaurenoate with ent-kaurene as substrate)
Activators (+): cytochrome P450 monooxygenase (necessary for ent-kaurenoate production by ent-kaurene oxidase)
Function: metabolism (function in the early steps of gibberellin biosynthesis)
Molecular weight: 70000 Da (Western blot analysis)
Cloning: PCR-amplification of cDNA, cloning into pPICZ yeast expression vector, expression in Pichia pastoris strain X-33 together with fungal P450 reductase (CPR)
Application: molecular biology (the fungal cytochrome P450 monooxygenase isolated from from Phaeoshaeria sp., strain L487 in the Pichia pastoris expression system might become a tool for functional assays of a variety of rice cytochrome P450 monooxygenases involved in the biosynthesis of secondary metabolites)
Names used: CYP701A; ent-kaurene oxidase; OsKO2 (formerly named OsKOL2, OsKO1 expression is restricted to panicles and roots)

Morrone, D.; Chen, X.; Coates, R.M.; Peters, R.J. Characterization of the kaurene oxidase CYP701A3, a multifunctional cytochrome P450 from gibberellin biosynthesis (2010), Biochem. J., 431, 337-344.
Organisms: Arabidopsis thaliana, Arabidopsis thaliana Columbia
Protein: KO (Q93ZB2) [Arabidopsis thaliana, Arabidopsis thaliana Columbia]
Natural substrates and products: ent-kaur-16-en-19-al + [reduced NADPH-hemoprotein reductase] + O2 -> ent-kaur-16-en-19-oate + [oxidized NADPH-hemoprotein reductase] + H2O [Arabidopsis thaliana, Arabidopsis thaliana Columbia]; ent-kaur-16-en-19-ol + [reduced NADPH-hemoprotein reductase] + O2 -> ent-kaur-16-en-19-al + [oxidized NADPH-hemoprotein reductase] + H2O [Arabidopsis thaliana, Arabidopsis thaliana Columbia]; ent-kaur-16-ene + [reduced NADPH-hemoprotein reductase] + O2 -> ent-kaur-16-en-19-ol + [oxidized NADPH-hemoprotein reductase] + H2O [Arabidopsis thaliana, Arabidopsis thaliana Columbia]; the enzyme catalyzes three hydroxylation reactions, which further requires dehydration at some stage, overview [Arabidopsis thaliana, Arabidopsis thaliana Columbia]
Inhibitors (-): (1E)-1-[4-(4-butyl-1H-1,2,3-triazol-1-yl)phenyl]-4,4-dimethyl-2-(1H-1,2,4-triazol-1-yl)pent-1-en-3-ol [Arabidopsis thaliana]; (1E,3S)-1-(4-chlorophenyl)-4,4-dimethyl-2-(1H-1,2,4-triazol-1-yl)pent-1-en-3-ol (i.e. uniconazole) [Arabidopsis thaliana]; abscinazole-F1 [Arabidopsis thaliana]; methyl (2E)-3-[1-[(1E)-1-(4-chlorophenyl)-3-hydroxy-4,4-dimethylpent-1-en-2-yl]-1H-imidazol-5-yl]prop-2-enoate [Arabidopsis thaliana]
Function: metabolism (kaurene oxidase is a multifunctional cytochrome P450 catalysing three sequential oxidations in gibberellin phytohormone biosynthesis. These serve to transform the C4alpha methyl of the ent-kaurene olefin intermediate into the carboxylic acid moiety of ent-kauren-19-oic acid) [Arabidopsis thaliana]; physiological function (kaurene oxidase is a multifunctional cytochrome P450 catalysing three sequential oxidations in gibberellin phytohormone biosynthesis. These serve to transform the C4alpha methyl of the ent-kaurene olefin intermediate into the carboxylic acid moiety of ent-kauren-19-oic acid) [Arabidopsis thaliana]
Localisation: microsome [Arabidopsis thaliana]
Variants: usage of a fully codon-optimized construct, along with additional N-terminal deletion and modification, for functional recombinant expression in Escherichia coli, recombinant engineered enzyme is used to carry out 18O2 labelling studies with ent-kaurene, and the intermediates ent-kaurenol and ent-kaurenal, to investigate the multifunctional reaction sequence, overview [Arabidopsis thaliana]
Cloning: CYP701A3, functional expression in Escherichia coli using a fully codon-optimized construct, along with additional N-terminal deletion and modification [Arabidopsis thaliana]
Purification: recombinant CYP701A3 partially in microsomal membranes from Escherichia coli [Arabidopsis thaliana]
Names used: CYP701A3 [Arabidopsis thaliana]; kaurene oxidase [Arabidopsis thaliana]

Okazaki, M.; Nimitkeatkai, H.; Muramatsu, T.; Aoyama, H.; Ueno, K.; Mizutani, M.; Hirai, N.; Kondo, S.; Ohnishi, T.; Todoroki, Y. Abscinazole-E1, a novel chemical tool for exploring the role of ABA 8-hydroxylase CYP707A (2011), Bioorg. Med. Chem., 19, 406-413.
Organisms: Oryza sativa, Oryza sativa Nipponbare
Natural substrates and products: CYP701A catalyzes the three-step oxidation of ent-kaurene to ent-kaurenoic acid, a biosynthetic precursor of the plant hormone gibberellin [Oryza sativa, Oryza sativa Nipponbare]
Substrates and products: ent-kaur-16-ene + 3 [reduced NADPH-hemoprotein reductase] + 3 O2 -> ent-kaur-16-en-19-oate + 3 [oxidized NADPH-hemoprotein reductase] + 4 H2O [Oryza sativa, Oryza sativa Nipponbare]
Inhibitors (-): (E)-2-(2-((1-(4-(3-hydroxy-4,4-dimethyl-2-(1H-1,2,4-triazol-1-yl)pent-1-en-1-yl)phenyl)-1H-1,2,3-triazol-4-yl)methoxy)ethoxy)ethyl 4-methylbenzenesulfonate (i.e. abscinazole-E1, orUT1-E2Ts, or Abz-E1, a specific potent inhibitor of ABA 8'-hydroxylase, EC 1.14.13.93, but a weak inhibitor of CYP701A, both in vitro and in vivo) [Oryza sativa]; abscinazole-F1 [Oryza sativa]; DSI-505ME [Oryza sativa]; uniconazole (i.e. UNI) [Oryza sativa]; UT4 [Oryza sativa]
Ki: 0.00097 mM for (E)-2-(2-((1-(4-(3-hydroxy-4,4-dimethyl-2-(1H-1,2,4-triazol-1-yl)pent-1-en-1-yl)phenyl)-1H-1,2,3-triazol-4-yl)methoxy)ethoxy)ethyl 4-methylbenzenesulfonate (pH 7.25, 30°C, recombinant enzyme) [Oryza sativa]
Localisation: microsome [Oryza sativa]
pH optimum: 7.25 (assay at) [Oryza sativa]
Temperature optimum: 30 °C (assay at) [Oryza sativa]
Cloning: CYP701A, expression in Spodoptera frugiperda Sf9 cells using the baculovirus transfection method [Oryza sativa]
Purification: recombinant CYP701A partially from insect Sf9 cells in microsomes [Oryza sativa]
Names used: CYP701A [Oryza sativa]

Lei, L.; Fan, Z.; Tang, L.; Chen, F. Molecular cloning and identification of tissue-specific expression of ent-kaurene oxidase gene in Momordica charantia (2011), Afr. J. Biotechnol., 10, 15724-15730.
Organisms: Momordica charantia
Protein: KO (D5LXQ4) (bitter melon)
Source tissue: flower the enzyme expression in pistillate flowers is significantly higher than in staminate flowers and neutral flowers; the expression level is especially abundant in root and stem apexes
Subunits: x * 58800, recombinant enzyme, SDS-PAGE
Molecular weight: 58800 x * 58800, recombinant enzyme, SDS-PAGE
pI: calculated from amino acid sequence 8.4
Cloning: expressed in Escherichia coli BL21 cells
Names used: EKO

Miyazaki, S.; Katsumata, T.; Natsume, M.; Kawaide, H. The CYP701B1 of Physcomitrella patens is an ent-kaurene oxidase that resists inhibition by uniconazole-P (2011), FEBS Lett., 585, 1879-1883.
Organisms: Physcomitrium patens
Protein: PpKO (F2ZAE0)
Natural substrates and products: ent-kaurene + [reduced NADPH-hemoprotein reductase] + O2 -> (-)-kaurenoic acid + [oxidized NADPH-hemoprotein reductase] + H2O
Inhibitors (-): not inhibited by uniconazole-P
Subunits: x * 62000, SDS-PAGE
Molecular weight: 62000 Da (x * 62000, SDS-PAGE)
Cloning: expressed in Pichia pastoris
Names used: CYP701B1

Hamberger, B.; Ohnishi, T.; Hamberger, B.; Seguin, A.; Bohlmann, J. Evolution of diterpene metabolism: Sitka spruce CYP720B4 catalyzes multiple oxidations in resin acid biosynthesis of conifer defense against insects (2011), Plant Physiol., 157, 1677-1695.
Organisms: Picea sitchensis
Natural substrates and products: ent-kaurene + [reduced NADPH-hemoprotein reductase] + O2 -> (-)-kaurenoic acid + [oxidized NADPH-hemoprotein reductase] + H2O
Names used: CYP701

Wang, Q.; Hillwig, M.L.; Wu, Y.; Peters, R.J. CYP701A8: a rice ent-kaurene oxidase paralog diverted to more specialized diterpenoid metabolism (2012), Plant Physiol., 158, 1418-1425.
Organisms: Oryza sativa
Natural substrates and products: ent-kaurene + [reduced NADPH-hemoprotein reductase] + O2 -> (-)-kaurenoic acid + [oxidized NADPH-hemoprotein reductase] + H2O
Cloning: expressed in Escherichia coli BL21(DE3) cells
Names used: CYP701A6; KO2

Villa-Ruano, N.; Lozoya-Gloria, E.; Betancourt-Jimenez, M.; Herlt, T.; Pacheco-Hernandez, Y.; Castro-Juarez, C. Functional characterization of ent-kaurene oxidase, MtKO, from Montanoa tomentosa (zoapatle) (2015), Arch. Biol. Sci., 67, 193-199 .
Organisms: Montanoa tomentosa
Natural substrates and products: ent-kaur-16-ene + 3 [reduced NADPH-hemoprotein reductase] + 3 O2 -> ent-kaur-16-en-19-oate + 3 [oxidized NADPH-hemoprotein reductase] + 4 H2O (overall reaction)
Cofactors: cytochrome P450; FAD; NADPH
KM: 0.08032 mM for ent-kaur-16-ene (pH 7.2, 30°C, leaf microsomes)
Localisation: microsome
Source tissue: leaf
pH optimum: 7.2 (assay at)
Temperature optimum: 30 °C (assay at)
Cloning: cloned from leaf microsomes, functional recombinant expression in Saccharomyces cerevisiae
Purification: native enzyme partially as leaves microsomes
Names used: MtKO

Todoroki, Y.; Naiki, K.; Muramatsu, T.; Ohnishi, T.; Ueno, K.; Mizutani, M.; Hirai, N. A conformationally restricted uniconazole analogue as a specific inhibitor of rice ent-kaurene oxidase, CYP701A6 (2012), Bioorg. Med. Chem. Lett., 22, 3240-3243 .
Organisms: Oryza sativa Japonica Group
Protein: CYP701A6 (Q5Z5R4)
Inhibitors (-): (5E)-6-tert-butyl-5-[(4-chlorophenyl)methylidene]-5,6-dihydro-8H-[1,2,4]triazolo[5,1-c][1,4]oxazine; (5E)-6-tert-butyl-5-[(4-nitrophenyl)methylidene]-5,6-dihydro-8H-[1,2,4]triazolo[5,1-c][1,4]oxazine
IC50: 0.000153 mM for (5E)-6-tert-butyl-5-[(4-nitrophenyl)methylidene]-5,6-dihydro-8H-[1,2,4]triazolo[5,1-c][1,4]oxazine (pH not specified in the publication, temperature not specified in the publication); 0.000231 mM for (5E)-6-tert-butyl-5-[(4-chlorophenyl)methylidene]-5,6-dihydro-8H-[1,2,4]triazolo[5,1-c][1,4]oxazine (pH not specified in the publication, temperature not specified in the publication)
Subunits: x * 50000, SDS-PAGE, x * 56000, calculated
Names used: CYP701A6; ent-kaurene oxidase 2

Mao, H.; Shen, Q.; Wang, Q. CYP701A26 is characterized as an ent-kaurene oxidase with putative involvement in maize gibberellin biosynthesis (2017), Biotechnol. Lett., 39, 1709-1716 .
Organisms: Zea mays
Natural substrates and products: ent-kaur-16-en-19-al + [reduced NADPH-hemoprotein reductase] + O2 -> ent-kaur-16-en-19-oate + [oxidized NADPH-hemoprotein reductase] + H2O; ent-kaur-16-en-19-ol + [reduced NADPH-hemoprotein reductase] + O2 -> ent-kaur-16-en-19-al + [oxidized NADPH-hemoprotein reductase] + 2 H2O; ent-kaur-16-ene + 3 [reduced NADPH-hemoprotein reductase] + 3 O2 -> ent-kaur-16-en-19-oate + 3 [oxidized NADPH-hemoprotein reductase] + 4 H2O; ent-kaur-16-ene + 3 [reduced NADPH-hemoprotein reductase] + 3 O2 -> ent-kaur-16-en-19-oate + 3 [oxidized NADPH-hemoprotein reductase] + 4 H2O (overall reaction); ent-kaur-16-ene + [reduced NADPH-hemoprotein reductase] + O2 -> ent-kaur-16-en-19-ol + [oxidized NADPH-hemoprotein reductase] + H2O; CYP701A26 products are ent-kaurene derivatives with sequential oxidation at C19, i.e. ent-kauren-19-ol, ent-kauren-19-al, ent-kauren-19-oic acid
Substrates and products: ent-cassadiene + [reduced NADPH-hemoprotein reductase] + O2 -> ent-cassadien-19-oic acid + [oxidized NADPH-hemoprotein reductase] + H2O; ent-sandaracopimaradiene + [reduced NADPH-hemoprotein reductase] + O2 -> ent-sandaracopimaradien-19-oic acid + [oxidized NADPH-hemoprotein reductase] + H2O; isokaurene + [reduced NADPH-hemoprotein reductase] + O2 -> isokauren-19-oic acid + [oxidized NADPH-hemoprotein reductase] + H2O; CYP701A26 exhibits substrate promiscuity to catalyze oxidation of other labdane related diterpenes; syn-pimaradiene + [reduced NADPH-hemoprotein reductase] + O2 -> 3beta-hydroxy-syn-pimaradiene + [oxidized NADPH-hemoprotein reductase] + H2O
Cofactors: cytochrome P450; NADPH
Function: evolution (the enzyme belong to the CYP701A subfamily); metabolism (oxidation of ent-kaurene to ent-kaurenoic acid is involved in gibberellin biosynthesis); physiological function (the enzyme is involved in gibberellin biosynthesis and catalyzes carboxylation on C19 of ent-kaurene to generate ent-kaurenoic acid in plastids. The tetracyclic diterpenoid plant hormones, gibberellins, play important roles during the entire life cycle of higher plants including cell elongation, flowering and fruit set, seed germination, and many other developmental processes)
Expression: constitutive expression in active growing tissues and no inducible expression; CYP701A26 shows no inducible expression
Localisation: chloroplast
Source tissue: CYP701A26 shows constitutive expression in active growing tissues and no inducible expression; seedling
Variants: enzyme modification by N-terminal deletion of the first 43 or 40 amino acids and replacing with 10 amino acid lysine-rich sequences of MAKKTSSKGK
Cloning: gene CYP701A26, cloning from seedlings, DNA and amino acid sequence determination and analysis, phylogenetic analysis, semi-quantitative RT-PCR enzyme expression analysis
Names used: CYP701A26

Su, P.; Guan, H.; Zhang, Y.; Wang, X.; Gao, L.; Zhao, Y.; Hu, T.; Zhou, J.; Ma, B.; Tu, L.; Tong, Y.; Huang, L.; Gao, W. Probing the single key amino acid responsible for the novel catalytic function of ent-kaurene oxidase supported by NADPH-cytochrome P450 reductases in Tripterygium wilfordii (2017), Front. Plant Sci., 8, 1756 .
Organisms: Tripterygium wilfordii
Natural substrates and products: 16alpha-hydroxy-ent-kaurane + [reduced NADPH-hemoprotein reductase] + O2 -> 16alpha-hydroxy-ent-kauranoate + [oxidized NADPH-hemoprotein reductase] + H2O; ent-kaur-16-ene + 3 NADPH + [reduced NADPH-hemoprotein reductase] + O2 -> ent-kaur-16-en-19-oate + [oxidized NADPH-hemoprotein reductase] + H2O (overall reaction); the enzyme catalyzes the three-step oxidation of the C4alpha methyl of the tetracyclic diterpene intermediate ent-kaurene to form ent-kaurenoic acid. It can also convert 16alpha-hydroxy-ent-kaurane to 16alpha-hydroxy-ent-kaurenoic acid
Substrates and products: ent-kaur-16-ene + 3 [reduced NADPH-hemoprotein reductase] + 3 O2 -> ent-kaur-16-en-19-oate + 3 [oxidized NADPH-hemoprotein reductase] + 4 H2O (overall reaction)
Cofactors: cytochrome P450; NADPH
Function: metabolism (the enzyme catalyzes the three-step oxidation of the C4alpha methyl of the tetracyclic diterpene intermediate ent-kaurene to form ent-kaurenoic acid as an early step in gibberellin (GA) biosynthesis, gibberellin phytohormone biosynthesis, pathway overview); enzyme structur homology modeling and molecular docking, using the crystal structure of cytochrome P450 monooxygenase CYP170A1 from Streptomyces coelicolor, PDB ID 3DBG, as template. Key residue Leu387 contributes to the formation of 16alpha-hydroxy-ent-kaurenoic acid, most likely by forming hydrogen bonds with the hydroxyl group of 16alpha-hydroxy-ent-kaurane, multifunctional nature of kaurene oxidase catalysis, overview; physiological function (the enzyme catalyzes the three-step oxidation of the C4alpha methyl of the tetracyclic diterpene intermediate ent-kaurene to form ent-kaurenoic acid as an early step in gibberellin (GA) biosynthesis. It can also convert 16alpha-hydroxy-ent-kaurane to 16alpha-hydroxy-ent-kaurenoic acid, indicating an important function of 16alpha-hydroxy-ent-kaurane in the anti-HIV principle tripterifordin biosynthetic pathway in planta)
Source tissue: cell suspension culture; flower; leaf; transcriptome mining; root; stem
Variants: L387A (site-directed mutagenesis, the mutant shows 60-70% reduced activity with 16alpha-hydroxy-ent-kaurane compared to the wild-type); L387D (site-directed mutagenesis, the mutation causes the loss of the specific catalytic function from 16alpha-hydroxy-ent-kaurane to 16a-hydroxy-ent-kaurenoic acid); L387G (site-directed mutagenesis, the mutant shows 60-70% reduced activity with 16alpha-hydroxy-ent-kaurane compared to the wild-type); L387R (site-directed mutagenesis, the mutation causes the loss of the specific catalytic function from 16alpha-hydroxy-ent-kaurane to 16alpha-hydroxy-ent-kaurenoic acid); L387S (site-directed mutagenesis, the mutant shows 60-70% reduced activity with 16alpha-hydroxy-ent-kaurane compared to the wild-type); L387T (site-directed mutagenesis, the mutant shows 60-70% reduced activity with 16alpha-hydroxy-ent-kaurane compared to the wild-type)
Cloning: phylogenetic analysis, quantitative RT-PCR enzyme expression analysis, recombinant ent-kaurene oxidase expression in Saccharomyces cerevisiae strain BY-T20, coexpression with Tripterygium wilfordii CPR1-4 genes encoding four cytochrome P450 reductases, recombinant expression of enzyme mutants
Names used: TwKO